# RORB
Type: protein
Organism: Homo sapiens
Identifier: Q92753
Protein name: Nuclear receptor ROR-beta

Targets:
1. RORB increases the expression of ARNTL by transcriptional regulation. PMID 18418469, PMID 24737872
2. RORB increases the expression of OPN1MW by transcriptional regulation. PMID 19381306